Terpenoid biosynthesis in Ampulloclitocybe clavipes (Club foot) (Clitocybe clavipes)

Class: Secondary metabolite biosynthesis

Member: Cytochrome P450 monooxygenase claO, gene claO, UniProt P9WEJ0, EC 1.-.-.-
  Cofactors: heme
  Location: Membrane; Multi-pass membrane protein
  Function: Cytochrome P450 monooxygenase; part of the gene cluster that mediates the biosynthesis of clavilactone A, a meroterpenoid that features a unique benzo-fused ten-membered carbocyclic ring unit with an alpha,beta-epoxy-gamma-lactone moiety, forming an intriguing 10/5/3 tricyclic nested skeleton (PubMed:38602511). Cytochrome P450 monooxygenases claO, claP, claQ, claU, and claW are close orthologs, suggesting that a redundant function or pseudogenes are present in the cla cluster. These monooxygenases are not involved in clavilactone A biosynthesis nor in its modification (PubMed:38602511). ClaR, ClaS and ClaT are sufficient to produce clavilactone A. The biosynthesis begins with the prenyltransferase claS that transfers geranyl pyrophosphate (GPP) to hydroquinone to produces geranylhydroquinone. The cytochrome P450 monooxygenase claR then catalyzes the diradical coupling reaction between the intramolecular hydroquinone and allyl moieties to form the benzo-fused ten-membered carbocyclic ring unit of wigantol. Finally the cytochrome P450 monooxygenase claT exquisitely and stereoselectively assembles the alpha,beta-epoxy-gamma-lactone moiety, producing clavilactone A via arnebinol A (PubMed:38602511).
  Evidence for the pathway: curator inference (PMID:38602511)
Member: Cytochrome P450 monooxygenase claP, gene claP, UniProt P9WEI9, EC 1.-.-.-
  Cofactors: heme
  Location: Membrane; Multi-pass membrane protein
  Function: Cytochrome P450 monooxygenase; part of the gene cluster that mediates the biosynthesis of clavilactone A, a meroterpenoid that features a unique benzo-fused ten-membered carbocyclic ring unit with an alpha,beta-epoxy-gamma-lactone moiety, forming an intriguing 10/5/3 tricyclic nested skeleton (PubMed:38602511). Cytochrome P450 monooxygenases claO, claP, claQ, claU, and claW are close orthologs, suggesting that a redundant function or pseudogenes are present in the cla cluster. These monooxygenases are not involved in clavilactone A biosynthesis nor its modification (PubMed:38602511). ClaR, ClaS and ClaT are sufficient to produce clavilactone A. The biosynthesis begins with the prenyltransferase claS that transfers geranyl pyrophosphate (GPP) to hydroquinone to produces geranylhydroquinone. The cytochrome P450 monooxygenase claR then catalyzes the diradical coupling reaction between the intramolecular hydroquinone and allyl moieties to form the benzo-fused ten-membered carbocyclic ring unit of wigantol. Finally the cytochrome P450 monooxygenase claT exquisitely and stereoselectively assembles the alpha,beta-epoxy-gamma-lactone moiety, producing clavilactone A via arnebinol A (PubMed:38602511).
  Evidence for the pathway: curator inference (PMID:38602511)
Member: Cytochrome P450 monooxygenase claQ, gene claQ, UniProt P9WEI8, EC 1.-.-.-
  Cofactors: heme
  Location: Membrane; Multi-pass membrane protein
  Function: Cytochrome P450 monooxygenase; part of the gene cluster that mediates the biosynthesis of clavilactone A, a meroterpenoid that features a unique benzo-fused ten-membered carbocyclic ring unit with an alpha,beta-epoxy-gamma-lactone moiety, forming an intriguing 10/5/3 tricyclic nested skeleton (PubMed:38602511). Cytochrome P450 monooxygenases claO, claP, claQ, claU, and claW are close orthologs, suggesting that a redundant function or pseudogenes are present in the cla cluster. These monooxygenases are not involved in clavilactone A biosynthesis nor its modification (PubMed:38602511). ClaR, ClaS and ClaT are sufficient to produce clavilactone A. The biosynthesis begins with the prenyltransferase claS that transfers geranyl pyrophosphate (GPP) to hydroquinone to produces geranylhydroquinone. The cytochrome P450 monooxygenase claR then catalyzes the diradical coupling reaction between the intramolecular hydroquinone and allyl moieties to form the benzo-fused ten-membered carbocyclic ring unit of wigantol. Finally the cytochrome P450 monooxygenase claT exquisitely and stereoselectively assembles the alpha,beta-epoxy-gamma-lactone moiety, producing clavilactone A via arnebinol A (PubMed:38602511).
  Evidence for the pathway: curator inference (PMID:38602511)
Member: Cytochrome P450 monooxygenase claR, gene claR, UniProt P9WEI7, EC 1.-.-.-
  (2E)-geranylhydroquinone + reduced [NADPH--hemoprotein reductase] + O2 => wigandol + oxidized [NADPH--hemoprotein reductase] + 2 H2O + H(+) [RHEA:82847] PMID:38602511
  Cofactors: heme
  Location: Membrane; Single-pass membrane protein
  Function: Cytochrome P450 monooxygenase; part of the gene cluster that mediates the biosynthesis of clavilactone A, a meroterpenoid that features a unique benzo-fused ten-membered carbocyclic ring unit with an alpha,beta-epoxy-gamma-lactone moiety, forming an intriguing 10/5/3 tricyclic nested skeleton (PubMed:38602511). ClaR, ClaS and ClaT are sufficient to produce clavilactone A (PubMed:38602511). ClaR acts as a macrocyclase to catalyze the oxidative cyclization of the isopentenyl to the nonterpenoid moieties to form the benzo-fused macrocycle, leading to wigantol (PubMed:38602511). The biosynthesis begins with the prenyltransferase claS that transfers geranyl pyrophosphate (GPP) to hydroquinone to produces geranylhydroquinone. The cytochrome P450 monooxygenase claR then catalyzes the diradical coupling reaction between the intramolecular hydroquinone and allyl moieties to form the benzo-fused ten-membered carbocyclic ring unit of wigantol. Finally the cytochrome P450 monooxygenase claT exquisitely and stereoselectively assembles the alpha,beta-epoxy-gamma-lactone moiety, producing clavilactone A via arnebinol A (PubMed:38602511).
  Evidence for the pathway: experimental (PMID:38602511)
Member: UbiA prenyltransferase claS, gene claS, UniProt P9WEI6, EC 2.5.1.-
  hydroquinone + (2E)-geranyl diphosphate => (2E)-geranylhydroquinone + diphosphate [RHEA:82475]
  Cofactors: Mg(2+)
  Location: Membrane; Multi-pass membrane protein
  Evidence for the pathway: experimental
Member: Cytochrome P450 monooxygenase claT, gene claT, UniProt P9WEI5, EC 1.-.-.-
  wigandol + 4 reduced [NADPH--hemoprotein reductase] + 4 O2 => arnebinol A + 4 oxidized [NADPH--hemoprotein reductase] + 6 H2O + 4 H(+) [RHEA:82867] PMID:38602511
  arnebinol A + reduced [NADPH--hemoprotein reductase] + O2 => clavilactone A + oxidized [NADPH--hemoprotein reductase] + H2O + H(+) [RHEA:82871] PMID:38602511
  (2E)-geranylhydroquinone + reduced [NADPH--hemoprotein reductase] + O2 = isoalliodorol + oxidized [NADPH--hemoprotein reductase] + H2O + H(+) [RHEA:82875] PMID:38602511
  Cofactors: heme
  Location: Membrane; Single-pass membrane protein
  Function: Cytochrome P450 monooxygenase; part of the gene cluster that mediates the biosynthesis of clavilactone A, a meroterpenoid that features a unique benzo-fused ten-membered carbocyclic ring unit with an alpha,beta-epoxy-gamma-lactone moiety, forming an intriguing 10/5/3 tricyclic nested skeleton (PubMed:38602511). ClaR, ClaS and ClaT are sufficient to produce clavilactone A (PubMed:38602511). Within the pathway, claT acts as a multifunctional cytochrome P450 monooxygenase that catalyzes a ten-electron oxidation to accomplish the biosynthesis of the 10/5/3 tricyclic nested skeleton in clavilactones (PubMed:38602511). The biosynthesis begins with the prenyltransferase claS that transfers geranyl pyrophosphate (GPP) to hydroquinone to produces geranylhydroquinone. The cytochrome P450 monooxygenase claR then catalyzes the diradical coupling reaction between the intramolecular hydroquinone and allyl moieties to form the benzo-fused ten-membered carbocyclic ring unit of wigantol. Finally the cytochrome P450 monooxygenase claT exquisitely and stereoselectively assembles the alpha,beta-epoxy-gamma-lactone moiety, producing clavilactone A via arnebinol A (PubMed:38602511).
  Evidence for the pathway: experimental (PMID:38602511)
Member: Cytochrome P450 monooxygenase claU, gene claU, UniProt P9WEI4, EC 1.-.-.-
  Cofactors: heme
  Location: Membrane; Single-pass membrane protein
  Function: Cytochrome P450 monooxygenase; part of the gene cluster that mediates the biosynthesis of clavilactone A, a meroterpenoid that features a unique benzo-fused ten-membered carbocyclic ring unit with an alpha,beta-epoxy-gamma-lactone moiety, forming an intriguing 10/5/3 tricyclic nested skeleton (PubMed:38602511). Cytochrome P450 monooxygenases claO, claP, claQ, claU, and claW are close orthologs, suggesting that a redundant function or pseudogenes are present in the cla cluster. These monooxygenases are not involved in clavilactone A biosynthesis nor its modification (PubMed:38602511). ClaR, ClaS and ClaT are sufficient to produce clavilactone A. The biosynthesis begins with the prenyltransferase claS that transfers geranyl pyrophosphate (GPP) to hydroquinone to produces geranylhydroquinone. The cytochrome P450 monooxygenase claR then catalyzes the diradical coupling reaction between the intramolecular hydroquinone and allyl moieties to form the benzo-fused ten-membered carbocyclic ring unit of wigantol. Finally the cytochrome P450 monooxygenase claT exquisitely and stereoselectively assembles the alpha,beta-epoxy-gamma-lactone moiety, producing clavilactone A via arnebinol A (PubMed:38602511).
  Evidence for the pathway: curator inference (PMID:38602511)
Member: Probable transcription factor claV, gene claV, UniProt P9WEI3
  Location: Nucleus
  Function: Probable transcription factor; part of the gene cluster that mediates the biosynthesis of clavilactone A, a meroterpenoid that features a unique benzo-fused ten-membered carbocyclic ring unit with an alpha,beta-epoxy-gamma-lactone moiety, forming an intriguing 10/5/3 tricyclic nested skeleton.
  Evidence for the pathway: curator inference (PMID:38602511)
Member: Cytochrome P450 monooxygenase claW, gene claW, UniProt P9WEI2, EC 1.-.-.-
  Cofactors: heme
  Location: Membrane; Single-pass membrane protein
  Function: Cytochrome P450 monooxygenase; part of the gene cluster that mediates the biosynthesis of clavilactone A, a meroterpenoid that features a unique benzo-fused ten-membered carbocyclic ring unit with an alpha,beta-epoxy-gamma-lactone moiety, forming an intriguing 10/5/3 tricyclic nested skeleton (PubMed:38602511). Cytochrome P450 monooxygenases claO, claP, claQ, claU, and claW are close orthologs, suggesting that a redundant function or pseudogenes are present in the cla cluster. These monooxygenases are not involved in clavilactone A biosynthesis nor its modification (PubMed:38602511). ClaR, ClaS and ClaT are sufficient to produce clavilactone A. The biosynthesis begins with the prenyltransferase claS that transfers geranyl pyrophosphate (GPP) to hydroquinone to produces geranylhydroquinone. The cytochrome P450 monooxygenase claR then catalyzes the diradical coupling reaction between the intramolecular hydroquinone and allyl moieties to form the benzo-fused ten-membered carbocyclic ring unit of wigantol. Finally the cytochrome P450 monooxygenase claT exquisitely and stereoselectively assembles the alpha,beta-epoxy-gamma-lactone moiety, producing clavilactone A via arnebinol A (PubMed:38602511).
  Evidence for the pathway: curator inference (PMID:38602511)
